RHEA:16057: alpha-1,3-mannosyl-glycoprotein 4-beta-N-acetylglucosaminyltransferase

Enzyme classification: EC 2.4.1.145, alpha-1,3-mannosyl-glycoprotein 4-beta-N-acetylglucosaminyltransferase
Equation: N(4)-{beta-D-GlcNAc-(1->2)-alpha-D-Man-(1->3)-[beta-D-GlcNAc-(1->2)-alpha-D-Man-(1->6)]-beta-D-Man-(1->4)-beta-D-GlcNAc-(1->4)-beta-D-GlcNAc}-L-asparaginyl-[protein] + UDP-N-acetyl-alpha-D-glucosamine = N(4)-{beta-D-GlcNAc-(1->2)-[beta-D-GlcNAc-(1->4)]-alpha-D-Man-(1->3)-[beta-D-GlcNAc-(1->2)-alpha-D-Man-(1->6)]-beta-D-Man-(1->4)-beta-D-GlcNAc-(1->4)-beta-D-GlcNAc}-L-asparaginyl-[protein] + UDP + H(+)
Left side:
- N(4)-{beta-D-GlcNAc-(1->2)-alpha-D-Man-(1->3)-[beta-D-GlcNAc-(1->2)-alpha-D-Man-(1->6)]-beta-D-Man-(1->4)-beta-D-GlcNAc-(1->4)-beta-D-GlcNAc}-L-asparaginyl-[protein]: GENERIC:13526; reactive part N(4)-{beta-D-GlcNAc-(1->2)-alpha-D-Man-(1->3)-[beta-D-GlcNAc-(1->2)-alpha-D-Man-(1->6)]-beta-D-Man-(1->4)-beta-D-GlcNAc-(1->4)-beta-D-GlcNAc}-L-Asn residue (CHEBI:60651)
- UDP-N-acetyl-alpha-D-glucosamine [UDP-N-acetyl-α-D-glucosamine(2−)]: CHEBI:57705; formula C17H25N3O17P2, charge -2; SMILES CC(=O)N[C@H]1[C@@H](OP(=O)([O-])OP(=O)([O-])OC[C@H]2O[C@@H](n3ccc(=O)[nH]c3=O)[C@H](O)[C@@H]2O)O[C@H](CO)[C@@H](O)[C@@H]1O
Right side:
- N(4)-{beta-D-GlcNAc-(1->2)-[beta-D-GlcNAc-(1->4)]-alpha-D-Man-(1->3)-[beta-D-GlcNAc-(1->2)-alpha-D-Man-(1->6)]-beta-D-Man-(1->4)-beta-D-GlcNAc-(1->4)-beta-D-GlcNAc}-L-asparaginyl-[protein]: GENERIC:14374; reactive part N(4)-{beta-D-GlcNAc-(1->2)-[beta-D-GlcNAc-(1->4)]-alpha-D-Man-(1->3)-[beta-D-GlcNAc-(1->2)-alpha-D-Man-(1->6)]-beta-D-Man-(1->4)-beta-D-GlcNAc-(1->4)-beta-D-GlcNAc}-L-Asn residue (CHEBI:139507)
- UDP [UDP(3−)]: CHEBI:58223; formula C9H11N2O12P2, charge -3; SMILES O=c1ccn([C@@H]2O[C@H](COP(=O)([O-])OP(=O)([O-])[O-])[C@@H](O)[C@H]2O)c(=O)[nH]1
- H(+) [hydron]: CHEBI:15378; formula H, charge 1; SMILES [H+]
Reaction SMILES (left to right): *N[C@@H](CC(=O)N[C@@H]1O[C@H](CO)[C@@H](O[C@@H]2O[C@H](CO)[C@@H](O[C@@H]3O[C@H](CO[C@H]4O[C@H](CO)[C@@H](O)[C@H](O)[C@@H]4O[C@@H]4O[C@H](CO)[C@@H](O)[C@H](O)[C@H]4NC(C)=O)[C@@H](O)[C@H](O[C@H]4O[C@H](CO)[C@@H](O)[C@H](O)[C@@H]4O[C@@H]4O[C@H](CO)[C@@H](O)[C@H](O)[C@H]4NC(C)=O)[C@@H]3O)[C@H](O)[C@H]2NC(C)=O)[C@H](O)[C@H]1NC(C)=O)C(*)=O.CC(=O)N[C@H]1[C@@H](OP(=O)([O-])OP(=O)([O-])OC[C@H]2O[C@@H](N3C=CC(=O)NC3=O)[C@H](O)[C@@H]2O)O[C@H](CO)[C@@H](O)[C@@H]1O>>*N[C@@H](CC(=O)N[C@@H]1O[C@H](CO)[C@@H](O[C@@H]2O[C@H](CO)[C@@H](O[C@@H]3O[C@H](CO[C@H]4O[C@H](CO)[C@@H](O)[C@H](O)[C@@H]4O[C@@H]4O[C@H](CO)[C@@H](O)[C@H](O)[C@H]4NC(C)=O)[C@@H](O)[C@H](O[C@H]4O[C@H](CO)[C@@H](O[C@@H]5O[C@H](CO)[C@@H](O)[C@H](O)[C@H]5NC(C)=O)[C@H](O)[C@@H]4O[C@@H]4O[C@H](CO)[C@@H](O)[C@H](O)[C@H]4NC(C)=O)[C@@H]3O)[C@H](O)[C@H]2NC(C)=O)[C@H](O)[C@H]1NC(C)=O)C(*)=O.O=C1C=CN([C@@H]2O[C@H](COP(=O)([O-])OP(=O)([O-])[O-])[C@@H](O)[C@H]2O)C(=O)N1.[H+]
Status: approved, chemically balanced.
Gene Ontology function: GO:0008454 alpha-1,3-mannosylglycoprotein 4-beta-N-acetylglucosaminyltransferase activity
Cross-references: MetaCyc 2.4.1.145-RXN; KEGG R05987

Enzymes curated in Swiss-Prot (17 proteins, 11 organisms):
- Bos taurus (Bovine): MGAT4A, Alpha-1,3-mannosyl-glycoprotein 4-beta-N-acetylglucosaminyltransferase A (O77836; physiological direction left-to-right; experimental; PMID:9278430, PMID:9565571)
- Homo sapiens (Human): MGAT4C, Alpha-1,3-mannosyl-glycoprotein 4-beta-N-acetylglucosaminyltransferase C (Q9UBM8); MGAT4A, Alpha-1,3-mannosyl-glycoprotein 4-beta-N-acetylglucosaminyltransferase A (Q9UM21; physiological direction left-to-right; experimental; PMID:17006639); MGAT4B, Alpha-1,3-mannosyl-glycoprotein 4-beta-N-acetylglucosaminyltransferase B (Q9UQ53; physiological direction left-to-right; experimental; PMID:10372966, PMID:17006639)
- Mus musculus (Mouse): Mgat4b, Alpha-1,3-mannosyl-glycoprotein 4-beta-N-acetylglucosaminyltransferase B (Q812F8; physiological direction left-to-right; by similarity); Mgat4a, Alpha-1,3-mannosyl-glycoprotein 4-beta-N-acetylglucosaminyltransferase A (Q812G0; physiological direction left-to-right; experimental; PMID:16377570); Mgat4c, Alpha-1,3-mannosyl-glycoprotein 4-beta-N-acetylglucosaminyltransferase C (Q9D306)
- Danio rerio (Zebrafish) (Brachydanio rerio): mgat4c, Alpha-1,3-mannosyl-glycoprotein 4-beta-N-acetylglucosaminyltransferase C (Q5U3T0); mgat4bQ9UQ53, Alpha-1,3-mannosyl-glycoprotein 4-beta-N-acetylglucosaminyltransferase B (Q6GMK0; physiological direction left-to-right; by similarity)
- Gallus gallus (Chicken): MGAT4A, Alpha-1,3-mannosyl-glycoprotein 4-beta-N-acetylglucosaminyltransferase A (Q5F407; physiological direction left-to-right; by similarity)
- Macaca fascicularis (Crab-eating macaque) (Cynomolgus monkey): MGAT4C, Alpha-1,3-mannosyl-glycoprotein 4-beta-N-acetylglucosaminyltransferase C (Q4R4A8); MGAT4A, Alpha-1,3-mannosyl-glycoprotein 4-beta-N-acetylglucosaminyltransferase A (Q4R854; physiological direction left-to-right; by similarity)
- Pongo abelii (Sumatran orangutan) (Pongo pygmaeus abelii): MGAT4A, Alpha-1,3-mannosyl-glycoprotein 4-beta-N-acetylglucosaminyltransferase A (Q5REP8; physiological direction left-to-right; by similarity)
- Rattus norvegicus (Rat): Mgat4a, Alpha-1,3-mannosyl-glycoprotein 4-beta-N-acetylglucosaminyltransferase A (Q5M854; physiological direction left-to-right; by similarity)
- Sus scrofa (Pig): MGAT4C, Alpha-1,3-mannosyl-glycoprotein 4-beta-N-acetylglucosaminyltransferase C (Q6ITT3)
- Xenopus laevis (African clawed frog): mgat4a, Alpha-1,3-mannosyl-glycoprotein 4-beta-N-acetylglucosaminyltransferase A (Q6GQI7; physiological direction left-to-right; by similarity)
- Xenopus tropicalis (Western clawed frog) (Silurana tropicalis): mgat4a, Alpha-1,3-mannosyl-glycoprotein 4-beta-N-acetylglucosaminyltransferase A (A4IID1; physiological direction left-to-right; by similarity)

Literature: PMID:10372966, PMID:9278430, PMID:9565571, PMID:20015870, PMID:10024668, PMID:6222042, PMID:17006639
